Signalling family: Checkpoint: Lag3
Organism: Homo sapiens
Source: ICELLNET v2

Ligand -> receptor pairs (+ joins subunits):
CLEC4G -> LAG3 (PMID 24769443)
LGALS3 -> LAG3 (PMID 25691328)
FGL1 -> LAG3 (PMID 30580966)
HLA-DPA1 -> LAG3 (PMID 26927206, 22437870)
HLA-DPA2 -> LAG3 (PMID 26927206, 22437870)
HLA-DPA3 -> LAG3 (PMID 26927206, 22437870)
HLA-DPB1 -> LAG3 (PMID 26927206, 22437870)
HLA-DPB2 -> LAG3 (PMID 26927206, 22437870)
HLA-DQA1 -> LAG3 (PMID 26927206, 22437870)
HLA-DQA2 -> LAG3 (PMID 26927206, 22437870)
HLA-DQB1 -> LAG3 (PMID 26927206, 22437870)
HLA-DQB2 -> LAG3 (PMID 26927206, 22437870)
HLA-DQB3 -> LAG3 (PMID 26927206, 22437870)
HLA-DRA -> LAG3 (PMID 26927206, 22437870)
HLA-DRB1 -> LAG3 (PMID 26927206, 22437870)
HLA-DRB2 -> LAG3 (PMID 26927206, 22437870)
HLA-DRB3 -> LAG3 (PMID 26927206, 22437870)
HLA-DRB4 -> LAG3 (PMID 26927206, 22437870)
HLA-DRB5 -> LAG3 (PMID 26927206, 22437870)
HLA-DRB6 -> LAG3 (PMID 26927206, 22437870)
HLA-DRB7 -> LAG3 (PMID 26927206, 22437870)
HLA-DRB8 -> LAG3 (PMID 26927206, 22437870)
HLA-DRB9 -> LAG3 (PMID 26927206, 22437870)

Ligand-side genes: CLEC4G (C-type lectin domain family 4 member G); FGL1 (Fibrinogen-like protein 1); HLA-DPA1 (HLA class II histocompatibility antigen, DP alpha 1 chain); HLA-DPA2; HLA-DPA3; HLA-DPB1 (HLA class II histocompatibility antigen, DP beta 1 chain); HLA-DPB2; HLA-DQA1 (HLA class II histocompatibility antigen, DQ alpha 1 chain); HLA-DQA2 (HLA class II histocompatibility antigen, DQ alpha 2 chain); HLA-DQB1 (HLA class II histocompatibility antigen, DQ beta 1 chain); HLA-DQB2 (HLA class II histocompatibility antigen, DQ beta 2 chain); HLA-DQB3; HLA-DRA (HLA class II histocompatibility antigen, DR alpha chain); HLA-DRB1 (HLA class II histocompatibility antigen, DRB1 beta chain); HLA-DRB2; HLA-DRB3 (HLA class II histocompatibility antigen, DR beta 3 chain); HLA-DRB4 (HLA class II histocompatibility antigen, DR beta 4 chain); HLA-DRB5 (HLA class II histocompatibility antigen, DR beta 5 chain); HLA-DRB6; HLA-DRB7; HLA-DRB8; HLA-DRB9; LGALS3 (Galectin-3)
Receptor genes: LAG3 (Lymphocyte activation gene 3 protein)